# nuclear exosome regulator NRDE2
KEGG ortholog K26109
Symbol: NRDE2

[Functional classification]
KEGG Orthology (KO) > Brite Hierarchies > Protein families: genetic information processing > Messenger RNA biogenesis
Messenger RNA biogenesis > Eukaryotic type > mRNA degradation factors > 3'-5' decay > Other 3'-5' decay factors

[Genes in model organisms]
Homo sapiens (human): NRDE2
Mus musculus (house mouse): Nrde2
Drosophila melanogaster (fruit fly): CG5877
Caenorhabditis elegans (nematode): nrde-2
Arabidopsis thaliana (thale cress): AT3G17740
Rattus norvegicus (rat): Nrde2
Danio rerio (zebrafish): nrde2
Schizosaccharomyces pombe (fission yeast): nrl1
Oryza sativa japonica (Japanese rice): 4330879

[References]
Richard P et al. NRDE-2, the human homolog of fission yeast Nrl1, prevents DNA damage accumulation in human cells. RNA Biol 15:868-876 (2018) PMID:29902117
